N-acylneuraminate-9-phosphatase
Rhea reaction RHEA:80839

Enzyme classification: EC 3.1.3.29, N-acylneuraminate-9-phosphatase
Equation: N-acetylneuraminate 9-phosphate + H2O = N-acetylneuraminate + phosphate
Left side:
- N-acetylneuraminate 9-phosphate [N-acetylneuraminate 9-phosphate(3−)]: CHEBI:231734; formula C11H17NO12P, charge -3; SMILES CC(=O)N[C@H]1[C@H]([C@H](O)[C@H](O)COP(=O)([O-])[O-])OC(O)(C(=O)[O-])C[C@@H]1O
- H2O [water]: CHEBI:15377; formula H2O, charge 0; SMILES O
Right side:
- N-acetylneuraminate: CHEBI:35418; formula C11H18NO9, charge -1; SMILES CC(=O)N[C@H]1[C@H]([C@H](O)[C@H](O)CO)OC(O)(C(=O)[O-])C[C@@H]1O
- phosphate [hydrogenphosphate]: CHEBI:43474; formula HO4P, charge -2; SMILES O=P([O-])([O-])O
Reaction SMILES (left to right): [H][C@@]1([C@H](O)[C@H](O)COP(=O)([O-])[O-])OC(O)(C(=O)[O-])C[C@H](O)[C@H]1NC(C)=O.[H]O[H]>>[H][C@@]1([C@H](O)[C@H](O)CO)OC(O)(C(=O)[O-])C[C@H](O)[C@H]1NC(C)=O.O=P([O-])([O-])O
Status: approved, chemically balanced.
Gene Ontology function: GO:0050124 N-acylneuraminate-9-phosphatase activity
Cross-references: Reactome R-HSA-4084989.4; MetaCyc RXN-9989; KEGG R01805
Specific form of: an N-acylneuraminate 9-phosphate + H2O = an N-acylneuraminate + phosphate (RHEA:13057)

Enzymes curated in Swiss-Prot (3 proteins, 3 organisms):
- Homo sapiens (Human): NANP, N-acylneuraminate-9-phosphatase (Q8TBE9; physiological direction left-to-right; experimental; PMID:14235556, PMID:16237198, PMID:23747226)
- Rattus norvegicus (Rat): Nanp, N-acylneuraminate-9-phosphatase (Q5M969; physiological direction left-to-right; experimental; PMID:16237198)
- Mus musculus (Mouse): Nanp, N-acylneuraminate-9-phosphatase (Q9CPT3; physiological direction left-to-right; by similarity)

Literature: PMID:16237198
